phytosphingosine
Oryzias latipes, Comparative Toxicogenomics Database, MeSH C012491

Effects on cell and tissue processes:
- [bisphenol A affects amine metabolic process] which results in decreased abundance of phytosphingosine, in Ovary (PMID 37581432)
